# The Ig-like Domain-containing Protein (Ig-Domain Protein (IgDP) Family (TC 1.B.83)

Transporter Classification Database family. Class 1: Channels/Pores; subclass 1.B: β-Barrel Porins.

1.b.83. The Ig-like Domain-containing Protein (IgDP) Family

The proteins of this family have some features that suggest that they may have β-barrel structions and therefore may be porins. They show some (but very little) sequence similarity with TC family members of Family 1.B.93.